Caption: Putative impact of ZEN and its metabolites on steroid hormone biosynthesis in dairy cows (Bos taurus). ZEN disrupts the normal steroidogenic pathway by inhibiting key enzymatic steps, including cytochrome P450 enzymes, 3β-hydroxysteroid dehydrogenase (3β-HSD), and 17β-hydroxysteroid dehydrogenase (17β-HSD). These disruptions impair the conversion of pregnenolone to progesterone and androgens, ultimately leading to altered estrogen synthesis. α-ZEL and β-ZEL further stimulate aromatase activity and directly bind to estrogen receptors (ER), mimicking endogenous estrogens and promoting a hyperestrogenic state. * = metabolite not annotated by UHPLC-HRMS; ** = metabolite with low predictive value (VIP score < 1). Arrow colors represent metabolite accumulation in MTX vs. CTR: red indicates up-accumulation; blue indicates down-accumulation
Paper: Plasma Metabolomics Reveals Systemic Metabolic Remodeling in Early-Lactation Dairy Cows Fed a Fusarium-Contaminated Diet and Supplemented with a Mycotoxin-Deactivating Product. Gabriele Rocchetti, et al. Toxins (Basel). 2026 Jan;18(1). PMC12846448, F5
Pathway figure: Putative impact of ZEN and its metabolites on steroid hormone biosynthesis in dairy cows (Bos taurus)
